Pathway: siroheme biosynthesis
Organism: Klebsiella pneumoniae subsp. pneumoniae (strain ATCC 700721 / MGH 78578)

Class: Porphyrin-containing compound metabolism

Sub-pathway: precorrin-2 from uroporphyrinogen III
Step 1 of 1: Siroheme synthase 1, gene cysG1 (KPN78578_30550), UniProt A6TD45, EC 2.1.1.107, 1.3.1.76, 4.99.1.4
  uroporphyrinogen III + 2 S-adenosyl-L-methionine = precorrin-2 + 2 S-adenosyl-L-homocysteine + H(+) [RHEA:32459]
  precorrin-2 + NAD(+) = sirohydrochlorin + NADH + 2 H(+) [RHEA:15613]
  siroheme + 2 H(+) = sirohydrochlorin + Fe(2+) [RHEA:24360]
  Evidence for the pathway: by sequence model
Step 1 of 1: Siroheme synthase 2, gene cysG2 (KPN78578_37170), UniProt A6TF07, EC 2.1.1.107, 1.3.1.76, 4.99.1.4
  uroporphyrinogen III + 2 S-adenosyl-L-methionine = precorrin-2 + 2 S-adenosyl-L-homocysteine + H(+) [RHEA:32459]
  precorrin-2 + NAD(+) = sirohydrochlorin + NADH + 2 H(+) [RHEA:15613]
  siroheme + 2 H(+) = sirohydrochlorin + Fe(2+) [RHEA:24360]
  Function: Multifunctional enzyme that catalyzes the SAM-dependent methylations of uroporphyrinogen III at position C-2 and C-7 to form precorrin-2 via precorrin-1. Then it catalyzes the NAD-dependent ring dehydrogenation of precorrin-2 to yield sirohydrochlorin. Finally, it catalyzes the ferrochelation of sirohydrochlorin to yield siroheme.
  Evidence for the pathway: by sequence model

Sub-pathway: sirohydrochlorin from precorrin-2
Step 1 of 1: Siroheme synthase 1, gene cysG1 (KPN78578_30550), UniProt A6TD45, EC 2.1.1.107, 1.3.1.76, 4.99.1.4
  uroporphyrinogen III + 2 S-adenosyl-L-methionine = precorrin-2 + 2 S-adenosyl-L-homocysteine + H(+) [RHEA:32459]
  precorrin-2 + NAD(+) = sirohydrochlorin + NADH + 2 H(+) [RHEA:15613]
  siroheme + 2 H(+) = sirohydrochlorin + Fe(2+) [RHEA:24360]
  Evidence for the pathway: by sequence model
Step 1 of 1: Siroheme synthase 2, gene cysG2 (KPN78578_37170), UniProt A6TF07, EC 2.1.1.107, 1.3.1.76, 4.99.1.4
  uroporphyrinogen III + 2 S-adenosyl-L-methionine = precorrin-2 + 2 S-adenosyl-L-homocysteine + H(+) [RHEA:32459]
  precorrin-2 + NAD(+) = sirohydrochlorin + NADH + 2 H(+) [RHEA:15613]
  siroheme + 2 H(+) = sirohydrochlorin + Fe(2+) [RHEA:24360]
  Evidence for the pathway: by sequence model

Sub-pathway: siroheme from sirohydrochlorin
Step 1 of 1: Siroheme synthase 1, gene cysG1 (KPN78578_30550), UniProt A6TD45, EC 2.1.1.107, 1.3.1.76, 4.99.1.4
  uroporphyrinogen III + 2 S-adenosyl-L-methionine = precorrin-2 + 2 S-adenosyl-L-homocysteine + H(+) [RHEA:32459]
  precorrin-2 + NAD(+) = sirohydrochlorin + NADH + 2 H(+) [RHEA:15613]
  siroheme + 2 H(+) = sirohydrochlorin + Fe(2+) [RHEA:24360]
  Function: Multifunctional enzyme that catalyzes the SAM-dependent methylations of uroporphyrinogen III at position C-2 and C-7 to form precorrin-2 via precorrin-1. Then it catalyzes the NAD-dependent ring dehydrogenation of precorrin-2 to yield sirohydrochlorin. Finally, it catalyzes the ferrochelation of sirohydrochlorin to yield siroheme.
  Evidence for the pathway: by sequence model
Step 1 of 1: Siroheme synthase 2, gene cysG2 (KPN78578_37170), UniProt A6TF07, EC 2.1.1.107, 1.3.1.76, 4.99.1.4
  uroporphyrinogen III + 2 S-adenosyl-L-methionine = precorrin-2 + 2 S-adenosyl-L-homocysteine + H(+) [RHEA:32459]
  precorrin-2 + NAD(+) = sirohydrochlorin + NADH + 2 H(+) [RHEA:15613]
  siroheme + 2 H(+) = sirohydrochlorin + Fe(2+) [RHEA:24360]
  Function: Multifunctional enzyme that catalyzes the SAM-dependent methylations of uroporphyrinogen III at position C-2 and C-7 to form precorrin-2 via precorrin-1. Then it catalyzes the NAD-dependent ring dehydrogenation of precorrin-2 to yield sirohydrochlorin. Finally, it catalyzes the ferrochelation of sirohydrochlorin to yield siroheme.
  Evidence for the pathway: by sequence model
